MNXR99207: fatty-acid--CoA ligase

Reaction: diphosphate + AMP + Phenol palmitic coenzyme A = ATP + CoA + Phenol palmitic acid
Not balanced or not checked.
Compounds:
- diphosphate (MNXM11; chebi:33019), HO7P2, charge -3, SMILES [H]OP(=O)([O-])OP(=O)([O-])[O-]
- AMP (MNXM728294; chebi:456215), C10H12N5O7P, charge -2, SMILES NC1=NC=NC2=C1N=CN2[C@@H]1O[C@H](COP(=O)([O-])[O-])[C@@H](O)[C@H]1O
- Phenol palmitic coenzyme A (MNXM92553; biggM:phdcacoa)
- ATP (MNXM3; chebi:30616), C10H12N5O13P3, charge -4, SMILES NC1=NC=NC2=C1N=CN2[C@@H]1O[C@H](COP(=O)([O-])OP(=O)([O-])OP(=O)([O-])[O-])[C@@H](O)[C@H]1O
- CoA (MNXM727276; chebi:57287), C21H32N7O16P3S, charge -4, SMILES CC(C)(COP(=O)([O-])OP(=O)([O-])OC[C@H]1O[C@@H](N2C=NC3=C2N=CN=C3N)[C@H](O)[C@@H]1OP(=O)([O-])[O-])[C@@H](O)C(=O)NCCC(=O)NCCS
- Phenol palmitic acid (MNXM7638; biggM:phdca)

The same reaction in each source database:
- BiGG FACOALPHDCA: AMP C10H12N5O7P + Diphosphate + Phenol palmitic coenzyme A = ATP C10H12N5O13P3 + Coenzyme A + Phenol palmitic acid
- ModelSEED rxn10709 (fatty-acid--CoA ligase; FACOALPHDCA): ATP + CoA + phenol palmitic acid = PPi + AMP + phenol palmitic coenzyme A
